C1y-C2b:O2x-*:C1b+C1y-C1b+C2b; C1y-C2b:O2x-*:C1b+C1y-C1b+C2b
KEGG reaction class RC01711 (atom-type changes at the reaction centre, the different atoms and the matched atoms)

Substrate-product pairs:
Arachidonate / 5,6-EET
Arachidonate / 8,9-EET
Arachidonate / 11,12-EET
Arachidonate / 14,15-EET
(9Z)-Octadecenoic acid / 9,10-Epoxystearate
Linoleate / 9(10)-EpOME
Linoleate / 12(13)-EpOME
18-Hydroxyoleate / 9,10-Epoxy-18-hydroxystearate

Reactions:
Arachidonate + Oxygen + NADPH + H+ <=> 14,15-EET + NADP+ + H2O (R07048)
Arachidonate + Oxygen + NADPH + H+ <=> 11,12-EET + NADP+ + H2O (R07050)
Arachidonate + Oxygen + NADPH + H+ <=> 8,9-EET + NADP+ + H2O (R07051)
Arachidonate + Oxygen + NADPH + H+ <=> 5,6-EET + NADP+ + H2O (R07052)
Linoleate + Oxygen + NADPH + H+ <=> 9(10)-EpOME + NADP+ + H2O (R07055)
Linoleate + Oxygen + NADPH + H+ <=> 12(13)-EpOME + NADP+ + H2O (R07056)
(9Z)-Octadecenoic acid + Lipid hydroperoxide <=> 9,10-Epoxystearate + Alcohol (R09462)
18-Hydroxyoleate + Lipid hydroperoxide <=> 9,10-Epoxy-18-hydroxystearate + Alcohol (R09463)

Pathways:
Cutin, suberine and wax biosynthesis (rn00073)
Arachidonic acid metabolism (rn00590)
Linoleic acid metabolism (rn00591)
Metabolic pathways (rn01100)

Orthologs:
cytochrome P450 family 1 subfamily A2 [EC:1.14.14.1] (K07409)
cytochrome P450 family 2 subfamily B [EC:1.14.14.1] (K07412)
cytochrome P450 family 2 subfamily C [EC:1.14.14.1] (K07413)
cytochrome P450 family 2 subfamily E1 [EC:1.14.14.-] (K07415)
cytochrome P450 family 2 subfamily J [EC:1.14.14.1 1.14.14.73 1.14.14.74 1.14.14.75] (K07418)
cytochrome P450 family 3 subfamily A [EC:1.14.14.1] (K07424)
long-chain fatty acid omega-monooxygenase [EC:1.14.14.80] (K07425)
cytochrome P450 family 3 subfamily A4 [EC:1.14.13.32 1.14.14.55 1.14.14.56 1.14.14.57 1.14.14.73 1.14.14.-] (K17689)
cytochrome P450 family 2 subfamily B6 [EC:1.14.14.-] (K17709)
cytochrome P450 family 2 subfamily C8 [EC:1.14.14.1] (K17718)
cytochrome P450 family 2 subfamily C9 [EC:1.14.14.51 1.14.14.52 1.14.14.53 1.14.14.-] (K17719)
cytochrome P450 family 2 subfamily C19 [EC:1.14.14.51 1.14.14.52 1.14.14.53 1.14.14.75 1.14.14.-] (K17721)
peroxygenase [EC:1.11.2.3] (K17991)
